MNXR183985: reaction in the MetaNetX namespace

Reaction: Phosphorylated-beta-phosphoglucomutase (MNXM1091433) + beta-D-glucose 6-phosphate (MNXM1105856) = L-aspartic acid residue (MNXM12780) + glucose-1,6-bisphosphate (MNXM162819) + H(+) (MNXM1)
Mass and charge balanced.

The same reaction in each source database:
- ModelSEED rxn41330: H+ + beta-glucose-1,6-diphosphate + Protein-L-Aspartates = beta-D-Glucose 6-phosphate + Phosphorylated-beta-phosphoglucomutase
